The Potential of p38 MAPK Inhibitors to Modulate Periodontal Infections.
The Potential of p38 MAPK Inhibitors to Modulate Periodontal Infections. Keith L. Kirkwood, et al. Curr Drug Metab. ;10(1):55-67. PMC2810486, F1

Interestingly, the participation of at least four adaptor proteins containing Toll/IL-1 receptor (TIR) domains that can be recruited by activated TLRs results in important branching of the signal transduction and yields a significant flexibility to TLR signaling by allowing cross-talk with other pathways, including MAP kinase, PKR and Notch patways (). These adaptor proteins are recruited by TLRs by homophilic interactions between their TIR domains and are utilized differently by the TLRs. TLR5, TLR7 and TLR9 were shown to depend on recruitment of MyD88 to signal [, ], whereas TLR3 is the only TLR that does not use MyD88 []. TLR4, on the other hand, can use all four adaptor proteins: MyD88, TRIF, Mal/TIRAP and TRAM [-]. Even though activation of the canonical NF-κB pathway is usually effected by all TLRs, the timing of NF-κB activation [, ] as well as the additional signaling pathways that are activated by the branching of the signal varies among TLR receptors and with the participation of different adaptor proteins. These variations will ultimately affect the biological result in terms of gene expression and can provide opportunities for therapeutic manipulation of signaling by some of the pathways activated by cross-talk. This is demonstrated by the finding that even though NF-κB activation is observed after TLR4 stimulation by LPS, this may or may not result in inflammatory gene expression depending on the adaptor protein used. In wild-type cells, LPS stimulation results in inflammatory cytokine expression, whereas in MyD88-deficient cells LPS fails to induce cytokine expression. In the absence of MyD88, activation of NF-κB occurs with delayed kinetics in comparison to wild-type cells []. This delayed activation of NF-κB is dependent on TRIF, and interestingly both pathways involve activation of TRAF6/TAK1 which are common upstream activators of other signaling pathways such as MAP kinases.

Text mining of the figure suggests these Homo sapiens genes: TLR2, TLR4, TIRAP, TRAF3, IL6, MT-CO2, IL16, MYD88
Text mining of the figure suggests these Mus musculus genes: Tlr2, Tlr4, Tirap, Traf3, Il6, mt-Co2, Il16, Myd88
